Serotenergic interneuron regeneration following spinal cord injury enabled by htr1b Drer
GO-CAM causal activity model. Organism: Danio rerio.
Gene products: htr1b

Activities:
1. activity of htr1b [mutant phenotype: PMID 34876587]
   is causally upstream of or within serotonergic neuron axon guidance [mutant phenotype: PMID 34876587]
2. activity of htr1b [mutant phenotype: PMID 34876587]
   is causally upstream of or within peripheral nervous system axon regeneration [mutant phenotype: PMID 34876587]